Chromosome 2q37 deletion syndrome
Organism: Homo sapiens
Source: DisGeNet, disease

Members (4):
FARP2, HDAC4, HDLBP, PASK